Ligand: spiradoline
Type: synthetic organic

Targets:
- κ receptor [Oprk1] (agonist, full agonist; pKi 9.0; rat; PMID 8240267)
- κ receptor [Oprk1] (agonist, full agonist; pIC50 9.0; mouse; PMID 8393575)